MNXR197940: tryptophan alpha,beta-oxidase

Reaction: alpha,beta-didehydrotryptophan + H(+) + H2O2 = O2 + L-tryptophan
Mass and charge balanced.
Compounds:
- alpha,beta-didehydrotryptophan (MNXM1370953; metacycM:ALPHABETA-DIDEHYDROTRYPTOPHAN), C11H9N2O2, charge -1, SMILES N/C(=C/C1=CNC2=C1C=CC=C2)C(=O)[O-]
- H(+) (MNXM1; mnx:PROTON), H, charge 1, SMILES [H+]
- H2O2 (MNXM732620; chebi:16240), H2O2, charge 0, SMILES [H]OO[H]
- O2 (MNXM735438; chebi:15379), O2, charge 0, SMILES O=O
- L-tryptophan (MNXM741553; chebi:57912), C11H12N2O2, charge 0, SMILES [NH3+][C@@H](CC1=CNC2=C1C=CC=C2)C(=O)[O-]
EC numbers: 1.3.3.10 (tryptophan alpha,beta-oxidase)

The same reaction in each source database:
- MetaCyc 1.4.3.17-RXN: dioxygen + L-tryptophan => H+ + hydrogen peroxide + alpha,beta-didehydrotryptophan
